MNXR166090: penicillinase

Reaction: a beta-lactam + H2O = a substituted beta-amino acid
Mass and charge balanced.
Compounds:
- a beta-lactam (MNXM726579; chebi:35627), C3H2NO*3, charge 0, SMILES [*]C1C(=O)N([*])C1[*]
- H2O (WATER; mnx:WATER), H2O, charge 0, SMILES [H]O[H]
- a substituted beta-amino acid (MNXM740670; chebi:140347), C3H4NO2*3, charge 0, SMILES [*][NH2+]C([*])C([*])C(=O)[O-]
EC numbers: 3.5.2.6 (beta-lactamase)

The same reaction in each source database:
- Rhea 20401: a beta-lactam + H2O = a substituted beta-amino acid
- ModelSEED rxn19231 (penicillinase; BETA-LACTAMASE-RXN.c; ampicillinase; beta-lactam hydrolase; beta-lactamase; beta-lactamase A, B, C; beta-lactamase AME I; beta-lactamase I-III; cephalosporin-beta-lactamase; cephalosporinase; exopenicillinase; neutrapen; penicillin amido-beta-lactamhydrolase; penicillin beta-lactamase; penicillinase I, II): H2O + Beta-Lactams = CPD-8550
- ModelSEED rxn19232 (penicillinase; BETA-LACTAMASE-RXN.p; ampicillinase; beta-lactam hydrolase; beta-lactamase; beta-lactamase A, B, C; beta-lactamase AME I; beta-lactamase I-III; cephalosporin-beta-lactamase; cephalosporinase; exopenicillinase; neutrapen; penicillin amido-beta-lactamhydrolase; penicillin beta-lactamase; penicillinase I, II): H2O + Beta-Lactams = CPD-8550
